Complex: SCF E3 ubiquitin ligase complex, LMO7 variant
Organism: Homo sapiens
Complex Portal accession: CPX-7929
Also called: SCF-FBXO20 complex; CRL1-LMO7 complex; SCF-LMO7 complex
Assembly: Heterotetramer

E3 ubiquitin ligase which catalyzes the transfer of ubiquitin from an E2 enzyme to a substrate bound to a substrate receptor by promoting the formation of an isopeptide bond between the Ub carboxy-terminus and specific lysine side chains on the substrate. SCF-LMO7 target proteins include STING (CPX-2127), the Lys-63-linked poly-ubiquitination of which controls steady-state STING degradation and thus the the innate immune response to nucleic acids, particularly cytosolic double-srranded DNA from bacteria and viruses and mitochondrial damage.

Properties: The cullin protein (CUL1) acts as an assembly factor that provides a scaffold for assembly of a RING box-domain protein (RBX1), the adaptor protein (SKP1) and a substrate receptor. CUL1 consists of an N-terminal helical region that adopts a long stalk-like structure and binds the SKP1-F box protein, and a C-terminal globular domain that binds RBX1. CUL1 binds the SKP1-F box protein complex through the N-terminal portion of its first cullin repeat interacting with both SKP1 and the F-box motif

Gene Ontology: SCF ubiquitin ligase complex (GO:0019005); SCF-dependent proteasomal ubiquitin-dependent protein catabolic process (GO:0031146); ubiquitin binding (GO:0043130); ubiquitin protein ligase activity (GO:0061630)

Components:
- RBX1 (E3 ubiquitin-protein ligase RBX1, UniProt P62877), 1 copy
- SKP1 (S-phase kinase-associated protein 1, UniProt P63208), 1 copy
- CUL1 (Cullin-1, UniProt Q13616), 1 copy
- LMO7 (LIM domain only protein 7, UniProt Q8WWI1), 1 copy

EC: 2.3.2.32
PDB structures: 1LDJ
Evidence: biological system reconstruction evidence based on inference from background scientific knowledge used in manual assertion (ECO:0005547)
References: PMID 34445249, PMID 15520277, PMID 33767426